Relations of Homo sapiens EEF1A2 in Comparative Toxicogenomics Database, through Pathway Commons
This database curates links between chemicals and genes. Its gene-to-gene pairs are inferred by rule, often only because both genes are linked to the same chemical, so the cited papers may not show a direct effect.

EEF1A2 changes the state of AKT1 [PMID 37051183]; CASP3 [PMID 35594436, 37051183]; MTOR [PMID 37051183].
EEF1A2 controls expression of CASP3 [PMID 37051183]; MAP2 [PMID 35594436]; TH [PMID 35594436]; TP53 [PMID 37051183].
EEF1A2 has its expression controlled by NOG [PMID 27188386].
EEF1A2 is affected by (Z)-3-butylidenephthalide [PMID 23770345]; 1-chloro-2,4-dinitrobenzene; 17beta-estradiol [PMID 20106945]; 2,3,7,8-tetrachlorodibenzodioxine [PMID 15667827, 20106945, 21570461, 21632981, 22298810, 23152189 and 1 more]; 5-aza-2'-deoxycytidine [PMID 16367923, 23300844]; Aflatoxin B2 alpha [PMID 30157460]; Cuprizon [PMID 34122009]; LY294002 [PMID 19738051, 37051183]; Lactic Acid [PMID 30851411]; N(alpha)-methyl-L-tryptophan [PMID 31054353]; N-methyl-4-phenylpyridinium [PMID 26558463, 35594436, 37051183]; O-methyleugenol [PMID 32234424]; Resveratrol [PMID 19738051]; Selenium [PMID 19244175]; Vitamin E [PMID 19244175]; aflatoxin B1 [PMID 30157460]; aldehyde [PMID 25014914]; all-trans-retinoic acid [PMID 15770638, 23724009, 37051183]; aristolochic acid A [PMID 33212167]; arsenite(3-) [PMID 23974009]; benzo[a]pyrene [PMID 20106945, 21632981, 27901495, 30157460]; benzo[a]pyrene diol epoxide I [PMID 20018196]; benzo[e]pyrene [PMID 30157460]; bisphenol A [PMID 37567409]; butanal [PMID 26079696].
EEF1A2 is affected by butyric acid [PMID 34581912]; cadmium atom [PMID 24376830, 29741670]; cisplatin [PMID 23300844, 27392435]; clozapine [PMID 34122009]; cobalt dichloride [PMID 19376846]; cyclosporin A [PMID 20106945, 27989131]; dexamethasone [PMID 16144937]; dorsomorphin [PMID 27188386]; doxorubicin [PMID 29803840]; entinostat [PMID 26272509, 27188386]; ivermectin [PMID 32959892]; methapyrilene [PMID 30157460]; pentanal [PMID 26079696]; propanal [PMID 26079696]; quercetin [PMID 19207037]; ribonucleotide; sodium arsenate [PMID 12727804]; sodium arsenite [PMID 12727804, 29301061, 36209798, 37682722]; sunitinib [PMID 31533062]; temozolomide [PMID 31758290]; tetrahydropalmatine [PMID 20109541]; thimerosal [PMID 27188386]; trichloroethene [PMID 22771849]; triclosan [PMID 29596926, 30510588]; valproic acid [PMID 15901671, 23179753, 25979313, 26272509, 27188386, 28001369 and 1 more].
EEF1A2 is affected by wortmannin [PMID 37051183].